MNXR134495: reaction in the MetaNetX namespace

Reaction: GMP + diphosphate + ADP + Vitamin B12 = GTP + ATP + alpha-ribazole + Cobinamide
Not balanced or not checked.

The same reaction in each source database:
- ModelSEED rxn03386: ATP + GTP + Cobinamide + alpha-Ribazole = ADP + PPi + 2 H+ + GMP + Vitamin B12
